Type: protein
Organism: Homo sapiens

Curated causal relations that act on it:
1. CLOCK (Circadian locomoter output cycles protein kaput) increases the expression of [this protein] by transcriptional regulation (indirect).
  Evidence (PMID 17699798): Regulation of Genes of the Circadian Clock in Human Colon Cancer: Reduced Period-1 and Dihydropyrimidine Dehydrogenase Transcription Correlates in High-Grade Tumors  The highly significant correlation of DPD mRNA with Per1 mRNA expression suggests control of DPD transcription by the endogenous cellular clock, which is more pronounced in women.

Regulated entity: DPYD
Identifier: Q12882
Protein name: Dihydropyrimidine dehydrogenase [NADP(+)]